ZNF703: pathway-derived functional interactions
Reactome functional interaction network. Organism: Homo sapiens.

ZNF703 is acted on by [expression control] TCF7L2.